GerPI, Cytochrome P450 (MITE MITE0000504; genpept ABB52529.1)

Cofactors: Heme, Fe
Epoxidation reaction catalyzed by GerPI P450 at the C12–C13 position in dihydrochalcomycin biosynthesis

Reaction 1: oxidation. epoxidation reaction catalyzed by GerPI P450 at the C12–C13 position in dihydrochalcomycin biosynthesis
  COC1C[C@H](C)O[C@@H](O[C@@H]2[C@@H](C)C=CC(=O)O[C@H](C)[C@@H](CO[C@@H]3O[C@H](C)[C@@H](O)[C@@H](OC)[C@@H]3OC)C=CCCC(=O)[C@@](C)(O)C[C@@H]2C)C1O => COC1C[C@H](C)O[C@@H](O[C@@H]2[C@@H](C)C=CC(=O)O[C@H](C)[C@@H](CO[C@@H]3O[C@H](C)[C@@H](O)[C@@H](OC)[C@@H]3OC)[C@H]3O[C@H]3CCC(=O)[C@@](C)(O)C[C@@H]2C)C1O
  reaction SMARTS: [#6:1]-[#8:2]-[#6:3]1-[#6:47](-[#8:48])-[#6@:8]([#8:9][#6@:10]2-[#6@@:45]([#6:46])-[#6:44]-[#6@:41](-[#6:42])(-[#8:43])-[#6:39](=[#8:40])-[#6:38]-[#6:37]-[#6:36]=[#6:35]-[#6@:20]([#6:21]-[#8:22][#6@:23]3-[#6@@:32]([#8:33]-[#6:34])-[#6@:29]([#8:30]-[#6:31])-[#6@:27]([#8:28])-[#6@@:25]([#6:26])-[#8:24]-3)-[#6@@:18]([#6:19])-[#8:17]-[#6:15](=[#8:16])-[#6:14]=[#6:13]-[#6@@:11]-2[#6:12])-[#8:7]-[#6@@:5]([#6:6])-[#6:4]-1>>[#6:1]-[#8:2]-[#6:3]1-[#6:47](-[#8:48])-[#6@:8]([#8:9][#6@:10]2-[#6@@:45]([#6:46])-[#6:44]-[#6@:41](-[#6:42])(-[#8:43])-[#6:39](=[#8:40])-[#6:38]-[#6:37]-[#6@:36]3[#8][#6@:35]3[#6@:20]([#6:21]-[#8:22][#6@:23]3-[#6@@:32]([#8:33]-[#6:34])-[#6@:29]([#8:30]-[#6:31])-[#6@:27]([#8:28])-[#6@@:25]([#6:26])-[#8:24]-3)-[#6@@:18]([#6:19])-[#8:17]-[#6:15](=[#8:16])-[#6:14]=[#6:13]-[#6@@:11]-2[#6:12])-[#8:7]-[#6@@:5]([#6:6])-[#6:4]-1
  evidence: Knock-out studies; doi:10.1007/s00203-010-0648-7

References: doi:10.1007/s00203-010-0648-7